A model for global single-strand break (SSB) repair

Organism: Plasmodium falciparum 3D7
Source: Malaria Parasite Metabolic Pathways (MPMP)

Category: Genetic Information Processing > Replication

Roles in the map and the genes that fill them:
- APE1: PF3D7_1467100 (DNA-3-methyladenine glycosylase, putative)
- APEI: PF3D7_1467100 (DNA-3-methyladenine glycosylase, putative)
- APEI/Lyase: PF3D7_0917100 (N-glycosylase/DNA lyase, putative)
- APTX: PF3D7_1436900 (histidine triad protein, putative)
- DNA-directed RNA polymerase III subunit RPC5, putative: PF3D7_1458800
- FEN1: PF3D7_0408500 (flap endonuclease 1)
- LIG1: PF3D7_1304100 (DNA ligase I)
- LIG3: PF3D7_1304100 (DNA ligase I)
- N-glycosylase/DNA lyase: PF3D7_0917100 (N-glycosylase/DNA lyase, putative)
- PARP: PF3D7_0625600 (poly(A) polymerase PAP, putative)
- PCNA: PF3D7_1226600 (proliferating cell nuclear antigen 2)
- PCNA: PF3D7_1361900 (proliferating cell nuclear antigen 1)
- PNKP: PF3D7_0817400 (phosphatase, putative)
- PNKP: PF3D7_1363200 (bifunctional polynucleotide phosphatase/kinase)
- Pol b: PF3D7_1304900 (DNA-directed RNA polymerase II subunit RPB11, putative)
- Pol d/e: PF3D7_0308000 (DNA polymerase delta small subunit, putative)
- Pol d/e: PF3D7_0630300 (DNA polymerase epsilon catalytic subunit A, putative)
- Pol d/e: PF3D7_1017000 (DNA polymerase delta catalytic subunit)
- RFC: PF3D7_0218000 (replication factor C subunit 2, putative)
- RFC: PF3D7_0219600 (replication factor c subunit 1)
- RFC: PF3D7_1111100 (replication factor C subunit 5, putative)
- RFC: PF3D7_1241700 (replication factor C subunit 4, putative)
- RNAP: PF3D7_0509400 (RNA polymerase I)
- RNAP: PF3D7_1104700 (DNA-directed RNA polymerase III subunit RPC8, putative)
- RNAP: PF3D7_1213700 (DNA-directed RNA polymerases I, II, and III subunit RPABC3, putative)
- TOP1: PF3D7_0510500 (topoisomerase I)
